Glutathione
Rodentia, Comparative Toxicogenomics Database, MeSH D005978

Effects on cell and tissue processes:
- Glutathione results in decreased membrane lipid catabolic process, in Liver, Microsomes (PMID 8484804)
- Sulfobromophthalein inhibits the reaction [Glutathione results in decreased membrane lipid catabolic process], in Liver, Microsomes (PMID 8484804)
